Organism: Homo sapiens

Regulation collected from pathway and interaction resources:
1. Signalling regulators without a cited paper, each inhibits [this gene product]: ACTN1 [Wang]
2. ESR2 (Estrogen receptor beta) regulates transcription of [this gene product] [PAZAR; PMID 21235772]
3. SMARCA4 (SWI/SNF-related matrix-associated actin-dependent regulator of chromatin subfamily A member 4) regulates transcription of [this gene product] [PAZAR; PMID 19505939]
4. Binding partners, no direction known: ATN1 [HPRD, SPIKE; PMID 16713569]; GFI1B [HPRD, SPIKE; PMID 16713569]

Intercellular roles and location: cell surface ligand, ecm, extracellular, intracellular, receptor regulator, secreted, transmembrane
SignaLink pathways: Receptor tyrosine kinase

Target: AGRN
Identifier: O00468
Protein name: Agrin